A KEGG ortholog group

Functional classification
- KEGG Orthology (KO) > Brite Hierarchies > Viral protein families > Viral proteins
- Enzymes > 2. Transferases > 2.1  Transferring one-carbon groups > 2.1.1  Methyltransferases > 2.1.1.57  methyltransferase cap1
- Viral proteins > dsDNA viruses > Autographa californica nuclear polyhedrosis virus

The ortholog described above: Alphabaculovirus cap-specific mRNA (nucleoside-2'-O-)-methyltransferase
KEGG ortholog K26439
Symbol: ORF69
EC: 2.1.1.57

Cross-references
- GO: 0004483

References
- Wu X and Guarino LA. Autographa californica nucleopolyhedrovirus orf69 encodes an RNA cap (nucleoside-2'-O)-methyltransferase. J Virol 77:3430-40 (2003) doi:10.1128/jvi.77.6.3430-3440.2003
